Curated chemical-gene interactions, Comparative Toxicogenomics Database
Organism: Nilaparvata lugens

The compound results in increased expression of mRNA:
- ABCA2, ABCC5, ABCD1, ABCF1, ABCF2, ABCG1, ABCG2, ABCG3, ABCG4, ABCG8 (PMID 32370222)

The compound results in decreased expression of mRNA:
- ABCD3 (PMID 32370222)

Effects on cell and tissue processes:
- [[the compound results in decreased response to insecticide] which results in increased positive regulation of monooxygenase activity] which results in increased oxidoreductase activity, acting on paired donors, with incorporation or reduction of molecular oxygen, reduced flavin or flavoprotein as one donor, and incorporation of one atom of oxygen (PMID 31153474)
- [the compound results in decreased response to insecticide] which results in increased positive regulation of monooxygenase activity (PMID 31153474)
- [clothianidin results in decreased response to insecticide] which results in decreased susceptibility to the compound, in Body Regions (PMID 30765055)
- the compound results in decreased response to insecticide (PMID 31153474)
- [the compound results in decreased response to insecticide] which results in decreased susceptibility to clothianidin (PMID 31153474)
- [the compound results in decreased response to insecticide] which results in decreased susceptibility to cycloxaprid (PMID 31153474)
- [the compound results in decreased response to insecticide] which results in decreased susceptibility to dinotefuran (PMID 31153474)
- [the compound results in decreased response to insecticide] which results in decreased susceptibility to ethofenprox (PMID 31153474)
- [the compound results in decreased response to insecticide] which results in decreased susceptibility to imidacloprid (PMID 31153474)
- [the compound results in decreased response to insecticide] which results in decreased susceptibility to isoprocarb (PMID 31153474)
- [the compound results in decreased response to insecticide] which results in decreased susceptibility to the compound (PMID 31153474)
- [the compound results in decreased response to insecticide] which results in decreased susceptibility to sulfoxaflor (PMID 31153474)
- [the compound results in decreased response to insecticide] which results in decreased susceptibility to Thiamethoxam (PMID 31153474)
- Piperonyl Butoxide promotes the reaction [the compound results in decreased response to insecticide] (PMID 31153474)
- [sulfoxaflor results in decreased response to insecticide] which results in decreased susceptibility to the compound, in Tissues (PMID 30488546)

Compound: nitenpyram (MeSH C464843)
